EC 4.2.1.165: chlorophyllide a 31-hydratase (BRENDA) (part 2 of 2)
Reaction: 3-deacetyl-3-(1-hydroxyethyl)bacteriochlorophyllide a = 3-deacetyl-3-vinylbacteriochlorophyllide a + H2O

Protein in Rhodobacter capsulatus: bchF (P26165) [Burke 1993]
Substrates and products in Rhodobacter capsulatus: 2-vinyl-bacteriochlorophyllide a + H2O -> 2-alpha-hydroxyethyl bacteriochlorophyllide a [Burke 1993]; chlorophyllide a + H2O -> 2-alpha-hydroxyethyl chlorophyllide a [Burke 1993]
Function in Rhodobacter capsulatus: physiological function (bchF encodes a bacteriochlorophyll a-specific enzyme that adds water across the 2-vinyl group in bacteriochlorophyll synthesis) [Burke 1993]
Names used in Rhodobacter capsulatus: 2-vinyl bacteriochlorophyllide hydratase [Burke 1993]

Protein in Chlorobaculum tepidum DSM 12025: bchF (H2VFK0) [Lange 2015a, Frigaard 2003]
Natural substrates and products in Chlorobaculum tepidum DSM 12025: 3-vinyl-bacteriochlorophyllide a + H2O -> 3-devinyl-3-(1-hydroxyethyl)-bacteriochlorophyllide a [Lange 2015a]; chlorophyllide a + H2O -> 3-devinyl-3-(1-hydroxyethyl)-chlorophyllide a [Lange 2015a]; in bacteriochlorophyll a biosynthesis, 3-vinyl bacteriochlorophyllide a hydratase BchF converts the 3-hydroxyethyl group on pyrrole ring A into a 3-acetyl group [Lange 2015a]; BchF catalyzes the hydration of hypomethylated bacteriochlorophyllide species to produce R-stereochemistry at C-31 [Frigaard 2003]

Protein in Rhodobacter capsulatus ATCC BAA-309: bchF (P26165) [Burke 1993]
Substrates and products in Rhodobacter capsulatus ATCC BAA-309: 2-vinyl-bacteriochlorophyllide a + H2O -> 2-alpha-hydroxyethyl bacteriochlorophyllide a [Burke 1993]; chlorophyllide a + H2O -> 2-alpha-hydroxyethyl chlorophyllide a [Burke 1993]

References:
[Burke 1993] Burke, D.H.; Alberti, M.; Hearst, J.E. bchFNBH bacteriochlorophyll synthesis genes of Rhodobacter capsulatus and identification of the third subunit of light-independent protochlorophyllide reductase in bacteria and plants (1993), J. Bacteriol., 175, 2414-2422.
[Lange 2015a] Lange, C.; Kiesel, S.; Peters, S.; Virus, S.; Scheer, H.; Jahn, D.; Moser, J. Broadened substrate specificity of 3-hydroxyethyl bacteriochlorophyllide a dehydrogenase (BchC) indicates a new route for the biosynthesis of bacteriochlorophyll a (2015), J. Biol. Chem., 290, 19697-19709.
[Frigaard 2003] Frigaard, N.; Gomez Maqueo Chew, A.; Li, H.; Maresca, J.; Bryant, D. Chlorobium tepidum: insights into the structure, physiology, and metabolism of a green sulfur bacterium derived from the complete genome sequence (2003), Photosynth. Res., 78, 93-117.